Rpl10a: innate immunity interactions
Curated in InnateDB. Organism: Mus musculus.

Eed physically associates with Rpl10a (physical association). coimmunoprecipitation, stem cell, embryo, PMID 24457600